Fatty acid biosynthesis in Lactobacillus delbrueckii subsp. bulgaricus (strain ATCC BAA-365 / Lb-18)

Class: Lipid metabolism

Member: Beta-ketoacyl-[acyl-carrier-protein] synthase III, gene fabH (LBUL_0818), UniProt Q04AU8, EC 2.3.1.180
  malonyl-[ACP] + acetyl-CoA + H(+) = 3-oxobutanoyl-[ACP] + CO2 + CoA [RHEA:12080]
  Location: Cytoplasm
  Function: Catalyzes the condensation reaction of fatty acid synthesis by the addition to an acyl acceptor of two carbons from malonyl-ACP. Catalyzes the first condensation reaction which initiates fatty acid synthesis and may therefore play a role in governing the total rate of fatty acid production. Possesses both acetoacetyl-ACP synthase and acetyl transacylase activities. Its substrate specificity determines the biosynthesis of branched-chain and/or straight-chain of fatty acids.
  Evidence for the pathway: by sequence model
